Relations of Homo sapiens CHCHD5 in Comparative Toxicogenomics Database, through Pathway Commons
Pathway Commons computed the links between genes from records about chemicals. Many just mean that two genes share a chemical or a treatment in the cited papers.

CHCHD5 has its state changed by AQP7 [PMID 11972053, 32406909]; AQP9 [PMID 11972053, 19341753, 32406909]; AS3MT [PMID 28537708, 32406909]; CTSL [PMID 23968587, 32406909]; GSTO1 [PMID 16930657, 32406909]; PNP [PMID 12928150, 19248796, 32406909]; SLCO1B1 [PMID 16479312, 32406909].
CHCHD5 is affected by 2-methylcholine [PMID 21179406]; aflatoxin B1 [PMID 30157460]; aristolochic acid A [PMID 33212167]; arsenite(3-) [PMID 32406909]; copper(II) sulfate [PMID 19549813]; cyclosporin A [PMID 27989131]; doxorubicin [PMID 29803840]; ozone [PMID 35430440]; sodium arsenite [PMID 34032870]; temozolomide [PMID 31758290]; tris(2-butoxyethyl) phosphate [PMID 29024780]; uranium atom [PMID 15672453]; valproic acid [PMID 29154799].
CHCHD5 is in a complex with G3BP1.